Category: Golgins
Organism: Homo sapiens
Source: HGNC, mainclass

Members (11):
- CUX1, GCC1, GCC2, GOLGA1, GOLGA2, GOLGA3, GOLGA4, GOLGA5, GOLGB1, TMF1, TRIP11